GPR110/111/113/115/116
Organism: Homo sapiens
Source: HPMR, subsubclass

Members (4):
1. ADGRF2P, ADGRF3, ADGRF4, ADGRF5